6-hydroxydeoxybrevianamide E + dimethylallyl diphosphate = notoamide S + diphosphate
Rhea reaction RHEA:62344

Left side:
- 6-hydroxydeoxybrevianamide E: CHEBI:145682; formula C21H25N3O3, charge 0; SMILES C=CC(C)(C)c1[nH]c2cc(O)ccc2c1C[C@@H]1NC(=O)[C@@H]2CCCN2C1=O
- dimethylallyl diphosphate [prenyl diphosphate(3−)]: CHEBI:57623; formula C5H9O7P2, charge -3; SMILES CC(C)=CCOP(=O)([O-])OP(=O)([O-])[O-]
Right side:
- notoamide S: CHEBI:145683; formula C26H33N3O3, charge 0; SMILES C=CC(C)(C)c1[nH]c2c(CC=C(C)C)c(O)ccc2c1C[C@@H]1NC(=O)[C@@H]2CCCN2C1=O
- diphosphate [diphosphate(3−)]: CHEBI:33019; formula HO7P2, charge -3; SMILES O=P([O-])([O-])OP(=O)([O-])O
Reaction SMILES (left to right): [H][C@@]12CCCN1C(=O)[C@H](CC1=C(C(C)(C)C=C)NC3=C1C=CC(O)=C3)NC2=O.CC(C)=CCOP(=O)([O-])OP(=O)([O-])[O-]>>[H][C@@]12CCCN1C(=O)[C@H](CC1=C(C(C)(C)C=C)NC3=C1C=CC(O)=C3CC=C(C)C)NC2=O.O=P([O-])([O-])OP(=O)([O-])O
Status: approved, chemically balanced.
Cross-references: MetaCyc RXN-16105

Enzymes curated in Swiss-Prot (2 proteins, 2 organisms):
- Aspergillus sp. (strain MF297-2): notC, 6-Hydroxy-7-prenyldeoxybrevianamide E synthase notC (E0Y3X0; physiological direction left-to-right; experimental; PMID:20722388)
- Aspergillus versicolor: notC', 6-Hydroxy-7-prenyldeoxybrevianamide E synthase notC' (L7WRX9; physiological direction left-to-right; by similarity)

Literature: PMID:20722388
